Target: G protein subunit alpha q
Class: enzyme
Family: G-alpha family G(q) subfamily
Genes: human GNAQ; mouse Gnaq; rat Gnaq

Ligands:
- FR900359 (inhibitor, inhibition, selective; pIC50 7.5; hamster)
- YM-254890 (inhibitor, inhibition, selective; pIC50 7.0; hamster)